Proposed biosynthetic pathway for bibenzyls
Biological Characteristics of a Novel Bibenzyl Synthase (DoBS1) Gene from Dendrobium officinale Catalyzing Dihydroresveratrol Synthesis. Shao-Guo Zhou, et al. Molecules. 2024 Nov;29(22). PMC11596957, F1

The proposed biosynthetic pathway for bibenzyls. PAL: phenylalanine ammonia-lyase; C4H: cinnamic-4-hydroxylase; 4CL: 4-coumaryl-CoA ligase; DBR: double-bond reductases; BBS: bibenzyl synthase

Automatic matches of the figure's words to Homo sapiens gene names (unchecked): PAM, LRIT1, SHCBP1, DECR1, OPRD1, TP53INP2, BBS2
